# lysR

Organism: Escherichia coli K-12 MG1655
Source: RegulonDB 14.5
Location: 2979021-2979956, forward strand
Promoter sequences: the transcription start is the capital letter

Genes in order:
1. lysR (b2839): DNA-binding transcriptional dual regulator LysR

Transcription units:
- lysR, from promoter lysRp (sigma70), start -71 from lysR, sequence aatgtggcataacaaactccagataagtgcttttttatgattacgccacatcataaaaagAataaaaaatatcgatttatg; repressed by LysR. Unrated evidence, PMID 6350602.
